# Kynurenine formamidase (gene AFMID, UniProt Q63HM1, HMDBP07392, locus 17q25.3); also called KF, Kynurenine formamidase, KFA, KFase, Arylformamidase, N-formylkynurenine formamidase, FKF

Organism: Homo sapiens
EC: 3.5.1.9
Location: Nucleus; Cytoplasm; cytosol
General function: Involved in hydrolase activity
Specific function: Catalyzes the hydrolysis of N-formyl-L-kynurenine to L-kynurenine, the second step in the kynurenine pathway of tryptophan degradation. Kynurenine may be further oxidized to nicotinic acid, NAD(H) and NADP(H). Required for elimination of toxic metabolites (By similarity).
Domains: Abhydrolase_3 (PF07859)

## Reactions
reaction R01959 (experimental data)
reaction R00988 (experimental data)
reaction R04911 (experimental data)

## Pathways
Glyoxylate and dicarboxylate metabolism (map00630); L-tryptophan degradation via kynurenine pathway; Tryptophan metabolism (map00380); Tryptophan metabolism (map00380)

## Associated metabolites
Formic acid; 5-Hydroxy-N-formylkynurenine; Hydroxykynurenine; 2-Aminobenzoic acid; Formylanthranilic acid; N'-Formylkynurenine; L-Kynurenine; NAD; NADP; 5-Hydroxykynurenine; Water; L-Formylkynurenine

## Gene Ontology
Biological process: tryptophan catabolic process; tryptophan catabolic process to kynurenine
Cellular component: nucleus; cytosol
Function: catalytic activity; hydrolase activity
Molecular function: arylformamidase activity
Process: metabolic process

## References
PMID 15489334, PMID 17974005, PMID 12477932